# Trichomycin A
KEGG compound C13450

## Properties
- Formula: C58H84N2O18
- Exact mass: 1096.5719
- Mol weight: 1097.29

## Cross-references
- CAS: 12698-99-6
- PubChem: 586191
- ChEBI: 35023
- KNApSAcK: C00043078
- J-GLOBAL: J147.073F
